ZNF638: innate immunity interactions
Curated in InnateDB. Organism: Homo sapiens.

- BMI1 physically associates with ZNF638 (physical association). coimmunoprecipitation, epithelial cell, prostate gland, PMID 24457600
- EED physically associates with ZNF638 (physical association). anti bait coimmunoprecipitation, epithelial cell, prostate gland, PMID 24457600